MNXR202802: reaction in the MetaNetX namespace

Reaction: (S)-3-hydroxy-2-oxobutanoate + NH4(+) + H2O2 = D-threonine + O2 + H2O
Mass and charge balanced.
Compounds:
- (S)-3-hydroxy-2-oxobutanoate (MNXM1409532; chebi:228256), C4H5O4, charge -1, SMILES C[C@H](O)C(=O)C(=O)[O-]
- NH4(+) (MNXM729302; chebi:28938), H4N, charge 1, SMILES [H][N+]([H])([H])[H]
- H2O2 (MNXM732620; chebi:16240), H2O2, charge 0, SMILES [H]OO[H]
- D-threonine (MNXM2514; chebi:57757), C4H9NO3, charge 0, SMILES C[C@H](O)[C@@H]([NH3+])C(=O)[O-]
- O2 (MNXM735438; chebi:15379), O2, charge 0, SMILES O=O
- H2O (WATER; mnx:WATER), H2O, charge 0, SMILES [H]O[H]

The same reaction in each source database:
- Rhea 78251: D-threonine + O2 + H2O = (S)-3-hydroxy-2-oxobutanoate + H2O2 + NH4(+)
